A biochemical reaction

## Equation
S-Adenosyl-L-methionine + Secologanate <=> S-Adenosyl-L-homocysteine + Secologanin

## Compounds
- S-Adenosyl-L-methionine (C00019, C15H22N6O5S)
- S-Adenosyl-L-homocysteine (C00021, C14H20N6O5S)
- Secologanin (C01852, C17H24O10)
- Secologanate (C01957, C16H22O10)

## Substrate-product pairs
- S-Adenosyl-L-methionine / S-Adenosyl-L-homocysteine (RC00003)
- Secologanin / Secologanate (RC00460)

## Pathways
- Monoterpenoid biosynthesis (map00902)
- Biosynthesis of secondary metabolites (map01110)

Name of this reaction: S-adenosyl-L-methionine:secologanate 11-O-methyltransferase
KEGG reaction R05834

## Enzymes
- loganate O-methyltransferase (EC 2.1.1.50)

## Orthologs
- loganate O-methyltransferase (LAMT, K28464)

## Comment
- irreversible
